# SRP54
Type: protein
Organism: Homo sapiens
Identifier: P61011
Protein name: Signal recognition particle subunit SRP54

Curated causal relations that act on it:
1. SRP19 (Signal recognition particle 19 kDa protein) up-regulates the activity of SRP54 by binding.
  Evidence (PMID 30649418; in vitro): Mammalian SRP comprises the highly base-paired SRP RNA (also referred to as 7SL RNA) of ∼300 nt and six proteins (SRP9, SRP14, SRP19, SRP54, SRP68 and SRP72) (Figure (Figure1A).1A). The hierarchy of protein addition always starts with the scaffolding protein SRP19 (together with SRP9/14 for the entire SRP) followed by SRP68/72 and finally by SRP54.